beta-mannan degradation locus of Clostridium cellulovorans (PUL0434)
============================================================

Experimentally studied polysaccharide utilization locus (dbCAN-PUL).
Substrate: beta-mannan
Direction: degradation
Organism: Clostridium cellulovorans
Genome: AF132735.2, 91-14184
Loci: engK-hbpA-engL-manA-engM
Evidence: SDS-PAGE, Western Blot
PMID: 10613891
CAZyme families: CBM4,CBM4|GH9,GH5_17,GH9
Paper: The engL gene cluster of Clostridium cellulovorans contains a gene for cellulosomal manA. 10613891, J Bacteriol. 2000 Jan;182(1):244-7. doi: 10.1128/JB.182.1.244-247.2000.

A five-gene cluster around the gene in Clostridium cellulovorans that encodes endoglucanase EngL, which is involved in plant cell wall degradation, has been cloned and sequenced. As a result, a mannanase gene, manA, has been found downstream of engL. The manA gene consists of an open reading frame with 1,275 nucleotides encoding a protein with 425 amino acids and a molecular weight of 47, 156. ManA has a signal peptide followed by a duplicated sequence (DS, or dockerin) at its N terminus and a catalytic domain which belongs to family 5 of the glycosyl hydrolases and shows high sequence similarity with fungal mannanases, such as Agaricus bisporus Cel4 (17.3% identity), Aspergillus aculeatus Man1 (23.7% identity), and Trichoderma reesei Man1 (22.7% identity). Sodium dodecyl sulfate-polyacrylamide gel electrophoresis and N-terminal amino acid sequence analyses of the purified recombinant ManA (rManA) indicated that the N-terminal region of the rManA contained a DS and was truncated in Escherichia coli cells. Furthermore, Western blot analysis indicated that ManA is one of the cellulosomal subunits. ManA production is repressed by cellobiose.

Genes in order:

engK, 92-2770 (+): CAZyme, CBM4 + GH9
hbpA, 2918-3640 (+): hydrophobic protein A
engL, 3874-5442 (+): CAZyme, GH9
manA, 6013-7290 (+): CAZyme, GH5_17
engM, 8125-10755 (+): CAZyme, CBM4 + GH9
engN, 11112-11717 (+): CAZyme, CBM4
trp, 12101-13042 (-): transposase
mln, 13314-14184 (+): transporter, TC 2.A.69.4.5